Organism: Homo sapiens

Regulation collected from pathway and interaction resources:
Signalling regulators without a cited paper, each acts on [this gene product]: NTN1 [EMBRACE, Ramilowski2015]

Intercellular roles and location: receptor

Target: UNC5D
Identifier: C9J2B6